Organism: Rattus norvegicus
Source: CORUM 5.0

Subunits:
Masp2
Mbl2

Complex: Masp2-Mbl2 complex